microRNA: hsa-miR-18b-3p
Species: Homo sapiens
Database: miRTarBase
Content: experimentally tested microRNA to target interactions; genes are those of the organism named

Weak evidence from HITS-CLIP, PMID 19536157 (2):
CFAP77, KLF13

Weak evidence from HITS-CLIP, PMID 23313552 (5):
- GARRE1 (granule associated Rac and RHOG effector 1)
- NUP98 (nucleoporin 98 and 96 precursor)
- RAP2B (RAP2B, member of RAS oncogene family)
- IGFBP3 (insulin like growth factor binding protein 3)
- DNA2 (DNA replication helicase/nuclease 2)

Weak evidence from HITS-CLIP, PMID 23824327 (2):
COG6, SLC24A4

Weak evidence from HITS-CLIP, PMID 27418678 (1):
XRRA1

Weak evidence from HITS-CLIP, PMID 28735896 (1):
- TEX22 (testis expressed 22)

Weak evidence from PAR-CLIP, PMID 20371350 (3):
- ZNF644 (zinc finger protein 644)
- ANKRD52 (ankyrin repeat domain 52)
- RPL36A-HNRNPH2 (RPL36A-HNRNPH2 readthrough)

Weak evidence from PAR-CLIP, PMID 21572407 (2):
CMPK1 MAPK1

Weak evidence from PAR-CLIP, PMID 22012620 (3):
ATP5PB, GPD1, HNRNPD

Weak evidence from PAR-CLIP, PMID 22291592 (1):
ANG

Weak evidence from PAR-CLIP, PMID 23446348 (2):
IKBKE-AS1, WBP2

Weak evidence from PAR-CLIP, PMID 23592263 (4):
CTDSPL2, H4C14, POFUT4, H4C15

Weak evidence from PAR-CLIP, PMID 24398324 (3):
ZMAT3, POC1B-GALNT4, GALNT4
